Heme O biosynthesis in Listeria innocua serovar 6a (strain ATCC BAA-680 / CLIP 11262)

Class: Porphyrin-containing compound metabolism

Sub-pathway: heme O from protoheme
Step 1 of 1: Protoheme IX farnesyltransferase, gene ctaB (lin2163), UniProt Q929W0, EC 2.5.1.141
  heme b + (2E,6E)-farnesyl diphosphate + H2O = Fe(II)-heme o + diphosphate [RHEA:28070]
  Location: Cell membrane; Multi-pass membrane protein
  Function: Converts heme B (protoheme IX) to heme O by substitution of the vinyl group on carbon 2 of heme B porphyrin ring with a hydroxyethyl farnesyl side group.
  Evidence for the pathway: by sequence model
